MNXR204403: reaction in the MetaNetX namespace

Reaction: CTP + phosphatidate(2-) + H(+) = diphosphate + CDP-diacylglycerol(2-)
Mass and charge balanced.
Compounds:
- CTP (MNXM1103718; chebi:37563), C9H12N3O14P3, charge -4, SMILES NC1=NC(=O)N([C@@H]2O[C@H](COP(=O)([O-])OP(=O)([O-])OP(=O)([O-])[O-])[C@@H](O)[C@H]2O)C=C1
- phosphatidate(2-) (MNXM1564049; vmhM:pa_hs), C5H5O8P*2, charge -2, SMILES [*]C(=O)OCC(COP(=O)([O-])[O-])OC([*])=O
- H(+) (MNXM1; mnx:PROTON), H, charge 1, SMILES [H+]
- diphosphate (MNXM11; chebi:33019), HO7P2, charge -3, SMILES [H]OP(=O)([O-])OP(=O)([O-])[O-]
- CDP-diacylglycerol(2-) (MNXM1563927; vmhM:cdpdag_hs), C14H17N3O15P2*2, charge -2, SMILES [*]C(=O)OC[C@H](COP(=O)([O-])OP(=O)([O-])OC[C@H]1O[C@@H](N2C=CC(N)=NC2=O)[C@H](O)[C@@H]1O)OC([*])=O

The same reaction in each source database:
- VMH CDS: h + phosphatidate(2-) + CTP => Diphosphate + CDP-diacylglycerol(2-)
- VMH CDSm: h + phosphatidate(2-) + CTP => Diphosphate + CDP-diacylglycerol(2-)
